16 reactions in ModelSEED biochemistry, ordered through shared intermediates.

1. L-tryptophan,NADPH:oxygen oxidoreductase (N-hydroxylating) (rxn16426): NADPH + O2 + L-Tryptophan => H2O + NADP + N-Hydroxy-L-tryptophan. EC 1.14.13.125
2. N-hydroxy-L-tryptophan,NADPH:oxygen oxidoreductase (N-hydroxylating) (rxn16427): NADPH + O2 + H+ + N-Hydroxy-L-tryptophan => H2O + NADP + N,N-Dihydroxy-L-tryptophan. EC 1.14.13.125
3. R09585 (rxn16428): H+ + N,N-Dihydroxy-L-tryptophan => H2O + CO2 + 3-Indoleacetaldoxime. EC 1.14.13.125
4. unnamed reaction (rxn45090): O2 + 3-Indoleacetaldoxime + Reduced flavin <=> 3 H2O + H+ + Flavin + dehydro(indole-3-yl)acetonitrile. EC 1.14.14.M36
5. unnamed reaction (rxn47198): GSH + dehydro(indole-3-yl)acetonitrile => 2-amino-4-({1-[(carboxymethyl)carbamoyl]-2-{[cyano(1H-indol-3-yl)methyl]sulfanyl}ethyl}carbamoyl)butanoic acid
6. unnamed reaction (rxn45964): H2O + 2-amino-4-({1-[(carboxymethyl)carbamoyl]-2-{[cyano(1H-indol-3-yl)methyl]sulfanyl}ethyl}carbamoyl)butanoic acid <=> L-Glutamate + 2-amino-4-[(1-carboxy-2-{[cyano(1H-indol-3-yl)methyl]sulfanyl}ethyl)carbamoyl]butanoic acid. dG'0 -3.6 +/- 0.7 kcal/mol (eQuilibrator)
7. RXN-11664.c (rxn22034): Glycine + 2-amino-4-[(1-carboxy-2-{[cyano(1H-indol-3-yl)methyl]sulfanyl}ethyl)carbamoyl]butanoic acid => H2O + 2-amino-4-({1-[(carboxymethyl)carbamoyl]-2-{[cyano(1H-indol-3-yl)methyl]sulfanyl}ethyl}carbamoyl)butanoic acid
8. RXN-11663.c (rxn22033): GSH + 3-Indoleacetonitrile <=> 2 H+ + 2-amino-4-({1-[(carboxymethyl)carbamoyl]-2-{[cyano(1H-indol-3-yl)methyl]sulfanyl}ethyl}carbamoyl)butanoic acid. dG'0 -3.4 +/- 0.7 kcal/mol (eQuilibrator)
9. tryptophan N-hydroxylase (rxn46851): O2 + L-Tryptophan + Reduced flavin <=> H2O + 2 H+ + Flavin + N-Hydroxy-L-tryptophan
10. tryptophan N-hydroxylase (rxn40526): O2 + N-Hydroxy-L-tryptophan + Reduced flavin <=> H2O + H+ + Flavin + N,N-Dihydroxy-L-tryptophan
11. RXN-11665.c (rxn22035): H2O + 2-amino-4-[(1-carboxy-2-{[cyano(1H-indol-3-yl)methyl]sulfanyl}ethyl)carbamoyl]butanoic acid => L-Glutamate + 2-amino-3-{[cyano(1H-indol-3-yl)methyl]sulfanyl}propanoic acid
12. RXN-11666.c (rxn22036): NADPH + 2-amino-3-{[cyano(1H-indol-3-yl)methyl]sulfanyl}propanoic acid => NADP + 4 H+ + HCN + 2-(indole-3-yl)-4,5-dihydro-1,3-thiazole-4-carboxylic acid
13. RXN-8275.c (rxn24742): 2-(indole-3-yl)-4,5-dihydro-1,3-thiazole-4-carboxylic acid => CO2 + H+ + 3-thiazol-2'-yl-indole
14. unnamed reaction (rxn41616): O2 + Reduced flavin + 2-amino-3-{[cyano(1H-indol-3-yl)methyl]sulfanyl}propanoic acid <=> 2 H2O + 2 H+ + HCN + Flavin + 2-(indole-3-yl)-4,5-dihydro-1,3-thiazole-4-carboxylic acid
15. unnamed reaction (rxn46295): O2 + Reduced flavin + 2-(indole-3-yl)-4,5-dihydro-1,3-thiazole-4-carboxylic acid <=> 2 H2O + CO2 + Flavin + 3-thiazol-2'-yl-indole
16. unnamed reaction (rxn43604): H2O + 2-amino-4-[(1-carboxy-2-{[cyano(1H-indol-3-yl)methyl]sulfanyl}ethyl)carbamoyl]butanoic acid <=> Glycine + 2-amino-3-{[cyano(1H-indol-3-yl)methyl]sulfanyl}propanoic acid. dG'0 -2.4 +/- 0.6 kcal/mol (eQuilibrator)

The MetaCyc pathway above is camalexin biosynthesis.
Classes: Phytoalexin Biosynthesis; Secondary Metabolite Biosynthesis